MNXR204259: reaction in the MetaNetX namespace

Reaction: PMF [side 1] + Arginyl-Valyl-Tryptophan [side 1] = PMF [side 2] + Arginyl-Valyl-Tryptophan [side 2]
Mass and charge balanced. Transport between compartments.

The same reaction in each source database:
- VMH ARGVALTRPt: h [extracellular] + Arginyl-Valyl-Tryptophan [extracellular] => h [cytosol] + Arginyl-Valyl-Tryptophan [cytosol]
